Relations of Homo sapiens GALNT18 in Comparative Toxicogenomics Database, through Pathway Commons
This database curates links between chemicals and genes. Its gene-to-gene pairs are inferred by rule, often only because both genes are linked to the same chemical, so the cited papers may not show a direct effect.

GALNT18 has its expression controlled by NOG [PMID 27188386].
GALNT18 is affected by 17beta-estradiol [PMID 31614463]; 2,2',4,4',5,5'-hexachlorobiphenyl [PMID 23146750]; 2,2',4,4'-Tetrabromodiphenyl ether [PMID 23146750]; 4,4'-sulfonyldiphenol [PMID 31601247, 31683443]; Arsenic Trioxide [PMID 20458559]; Copper [PMID 20971185]; aldehyde [PMID 25014914]; aristolochic acid A [PMID 33212167]; benzo[a]pyrene [PMID 20064835, 30157460]; beta-naphthoflavone [PMID 32858204]; bis(2-chloroethyl) sulfide [PMID 25102026]; bisphenol A [PMID 31601247]; butanal [PMID 26079696]; calcitriol [PMID 16002434, 21592394]; cisplatin [PMID 27392435]; copper(II) sulfate [PMID 19549813]; cyclosporin A [PMID 20106945, 27989131]; diazinon [PMID 22964155]; dioxygen [PMID 26516004]; dorsomorphin [PMID 27188386]; formaldehyde [PMID 18045764, 27905399]; panobinostat [PMID 26272509, 27188386]; paracetamol [PMID 29067470, 33387578]; pentanal [PMID 26079696]; phenylmercury acetate [PMID 26272509, 27188386].
GALNT18 is affected by potassium chromate [PMID 22714537]; propanal [PMID 26079696]; rotenone [PMID 29955902]; sodium arsenite [PMID 28589171, 34032870]; sunitinib [PMID 31533062]; testosterone [PMID 21592394]; trichostatin A [PMID 24935251]; triclosan [PMID 30510588]; tunicamycin [PMID 22378314]; urethane [PMID 28818685]; valproic acid [PMID 23179753, 24383497, 25192806, 25979313, 26272509, 27188386 and 1 more]; zoledronic acid [PMID 24714768].